MNXR203925: reaction in the MetaNetX namespace

Reaction: 3-deoxy-d-lyxo-heptulosaric acid (rare sugar in rhamnogalacturonan II) [side 1] = 3-deoxy-d-lyxo-heptulosaric acid (rare sugar in rhamnogalacturonan II) [side 2]
Mass and charge balanced. Transport between compartments.
Compounds:
- 3-deoxy-d-lyxo-heptulosaric acid (rare sugar in rhamnogalacturonan II) (MNXM1560265; vmhM:3ddlhept), C7H10O8, charge 0, SMILES O=C(O)C(=O)C[C@@H](O)[C@@H](O)[C@H](O)C(=O)O

The same reaction in each source database:
- VMH 3DDLHEPTtex: 3-deoxy-d-lyxo-heptulosaric acid (rare sugar in rhamnogalacturonan II) [extracellular] => 3-deoxy-d-lyxo-heptulosaric acid (rare sugar in rhamnogalacturonan II) [periplasm]
